DSCR4 (Homo sapiens): relations recorded in Comparative Toxicogenomics Database

DSCR4 is affected by bisphenol A [PMID 31601247]; fulvestrant [PMID 31601247].